# protein lin-52
KEGG ortholog K21775
Symbol: LIN52

Pathways
* Cellular senescence (map04218)

Genes in model organisms
* Homo sapiens (human): LIN52
* Mus musculus (house mouse): Lin52
* Drosophila melanogaster (fruit fly): lin-52
* Caenorhabditis elegans (nematode): lin-52
* Rattus norvegicus (rat): Lin52
* Danio rerio (zebrafish): lin52

References
* Litovchick L et al. Evolutionarily conserved multisubunit RBL2/p130 and E2F4 protein complex represses human cell cycle-dependent genes in quiescence. Mol Cell 26:539-51 (2007) PMID:17531812
